PEG3: pathway-derived functional interactions
Reactome functional interaction network. Organism: Homo sapiens.

PEG3 is acted on by [expression control] TP53.